Kdr (kinase insert domain protein receptor)
Mus musculus, PhosphoSitePlus regulatory sites

Protein type: EC 2.7.10.1; KINASE; Kinase, protein; Membrane protein, integral; Protein kinase, TK; Protein kinase, tyrosine (receptor)
UniProt: P35918

Modified sites with a known effect (8):
- Y949 phosphorylation: RFRQGKDyVGELSVD | domain PK_Tyr_Ser-Thr | function: molecular association, regulation; intracellular localization | process: carcinogenesis, inhibited; cell growth, inhibited; cell motility, altered; cytoskeletal reorganization | protein binding: Src (disrupted); TSAd (induced); CDH5 (disrupted) | note: regulates VE-Cadherin localization | PMID 15962004; 33726754
- S982 phosphorylation: FVEEKSLsDVEEEEA | domain PK_Tyr_Ser-Thr | function: receptor internalization, induced; protein degradation | PMID 35288568
- Y994 phosphorylation: EEASEELyKDFLTLE | domain PK_Tyr_Ser-Thr | process: signaling pathway regulation | PMID 25119572
- Y1006 phosphorylation: TLEHLICySFQVAKG | domain PK_Tyr_Ser-Thr | function: molecular association, regulation | process: cell growth, altered | protein binding: PLCG1 (induced) | PMID 12598525
- Y1173 phosphorylation: AQQDGKDyIVLPMSE | function: activity, induced; receptor internalization, induced; molecular association, regulation; protein stabilization; intracellular localization; enzymatic activity, induced; phosphorylation | process: signaling pathway regulation | PMID 20434959; 21402774; 21543326; 25119572; 36408842
- S1188 phosphorylation: TLSMEEDsGLSLPTS | function: activity, induced; protein degradation; molecular association, regulation; ubiquitination | protein binding: BTRC (induced) | PMID 21402774
- S1191 phosphorylation: MEEDSGLsLPTSPVS | function: protein degradation; molecular association, regulation; ubiquitination | protein binding: BTRC (induced) | PMID 21402774
- Y1212 phosphorylation: VCDPKFHyDNTAGIS | function: molecular association, regulation; phosphorylation; enzymatic activity, induced | protein binding: Src (induced) | PMID 12023952; 15107818
